OptFlux repository model iCyh755: superpathway of ergosterol biosynthesis I
Organism: an organism that the file does not name
1 reaction and 1 gene.
The model file names no subsystems; reactions are grouped by the subsystem or pathway that their identifiers have in BiGG, VMH, KEGG or MetaCyc, so a group may be only a fragment of its pathway.

1. Squalene synthase (rxn04147), EC 2.5.1.21
   H+ + NADPH + 2 Farnesyldiphosphate -> 2 PPi + NADP + Supraene  (cytosol)
   Genes: Cyan8802_0519